RHEA:74655: ITP + N-acetyl-D-glucosamine = IDP + N-acetyl-D-glucosamine 6-phosphate + H(+)

Left side:
- ITP [ITP(4−)]: CHEBI:61402; formula C10H11N4O14P3, charge -4; SMILES O=c1[nH]cnc2c1ncn2[C@@H]1O[C@H](COP(=O)([O-])OP(=O)([O-])OP(=O)([O-])[O-])[C@@H](O)[C@H]1O
- N-acetyl-D-glucosamine: CHEBI:506227; formula C8H15NO6, charge 0; SMILES CC(=O)N[C@H]1C(O)O[C@H](CO)[C@@H](O)[C@@H]1O
Right side:
- IDP [IDP(3−)]: CHEBI:58280; formula C10H11N4O11P2, charge -3; SMILES O=c1[nH]cnc2c1ncn2[C@@H]1O[C@H](COP(=O)([O-])OP(=O)([O-])[O-])[C@@H](O)[C@H]1O
- N-acetyl-D-glucosamine 6-phosphate [N-acetyl-D-glucosamine 6-phosphate(2−)]: CHEBI:57513; formula C8H14NO9P, charge -2; SMILES CC(=O)N[C@H]1C(O)O[C@H](COP(=O)([O-])[O-])[C@@H](O)[C@@H]1O
- H(+) [hydron]: CHEBI:15378; formula H, charge 1; SMILES [H+]
Reaction SMILES (left to right): O=C1NC=NC2=C1N=CN2[C@@H]1O[C@H](COP(=O)([O-])OP(=O)([O-])OP(=O)([O-])[O-])[C@@H](O)[C@H]1O.CC(=O)N[C@H]1C(O)O[C@H](CO)[C@@H](O)[C@@H]1O>>O=C1NC=NC2=C1N=CN2[C@@H]1O[C@H](COP(=O)([O-])OP(=O)([O-])[O-])[C@@H](O)[C@H]1O.CC(=O)N[C@H]1C(O)O[C@H](COP(=O)([O-])[O-])[C@@H](O)[C@@H]1O.[H+]
Status: approved, chemically balanced.

Enzymes curated in Swiss-Prot (1 proteins, 1 organisms):
- Saccharomyces cerevisiae (strain ATCC 204508 / S288c) (Baker's yeast): NGK1, N-acetylglucosamine kinase (Q06204; physiological direction left-to-right; experimental; PMID:36216916)

Literature: PMID:36216916
